microRNA 183
KEGG ortholog K17116
Symbol: MIR183

Pathways
- MicroRNAs in cancer (map05206)

Functional classification
- KEGG Orthology (KO) > Brite Hierarchies > Protein families: signaling and cellular processes > Exosome
- KEGG Orthology (KO) > Brite Hierarchies > RNA family > Non-coding RNAs
- Exosome > Exosomal RNA > Exosomal RNA of haemopoietic cells
- Exosome > Exosomal RNA > Exosomal RNA of renal carcinoma cells
- Non-coding RNAs > Other eukaryotic RNA > Micro RNA

Genes in model organisms
- Homo sapiens (human): MIR183
- Mus musculus (house mouse): Mir183
- Rattus norvegicus (rat): Mir183, Mir3553
- Danio rerio (zebrafish): dre-mir-183

References
- Zhu W et al. Overexpression of members of the microRNA-183 family is a risk factor for lung cancer: a case control study. BMC Cancer 11:393 (2011) PMID:21920043
